Pathway figure: Models of Siglec-15–ligand interaction and downstream signaling
Paper: Siglec-15: a potential regulator of osteoporosis, cancer, and infectious diseases. Takashi Angata. J Biomed Sci. 2020;27:10. PMC6941304, F1
Automatic matches of the figure's words to Homo sapiens gene names (unchecked): CD44, SYK, TRAF6

Caption: Models of Siglec-15–ligand interaction and downstream signaling. a Osteoclast differentiation. Siglec-15 on osteoclast precursor recognizes CD44 on adjacent osteoclast precursor and transduces the signal via DAP12–SYK pathway, which cross-talks with RANK–TRAF6 pathway and enhances downstream signaling (e.g., ERK and PI3K–AKT). Sialic acids (shown in purple diamonds) are required for this interaction. b Tumor microenvironment and microbial infection. In tumor microenvironment, Siglec-15 (on tumor-associated macrophages and/or cancer cells) engages an unknown receptor on T cells and dampens T cell responses required to suppress cancer growth. Likewise, Siglec-15 on myeloid and/or epithelial cells, induced by microbial pathogen, interacts with an unknown receptor on T cells and dampens T cell responses required to control infection. It is unknown whether the glycan recognition and/or signal transduction property of Siglec-15 is required in this model (Siglec-15 = ligand). Alternatively, Siglec-15 on myeloid cells may interact with cancer- or microbe-associated ligand and modulate the myeloid cell production of anti-inflammatory cytokine (e.g., TGF-β or IL-10), which suppresses T cell activation. This alternative model is similar to the one shown in (A) (Siglec-15 = receptor)
